TRIM23
Organism: Homo sapiens
Identifier: P36406
Protein name: E3 ubiquitin-protein ligase TRIM23

Regulation collected from pathway and interaction resources:
BIRC6+RPS27A complex activates TRIM23 [SIGNOR; PMID 34199813]
BIRC6+UBA52 complex activates TRIM23 [SIGNOR; PMID 34199813]
BIRC6+UBB complex activates TRIM23 [SIGNOR; PMID 34199813]
BIRC6+UBC complex activates TRIM23 [SIGNOR; PMID 34199813]
IKBKB (Inhibitor of nuclear factor kappa-B kinase subunit beta) inhibits TRIM23 [SIGNOR; PMID 19716809]
RPS27A+UBE2A complex activates TRIM23 [SIGNOR; PMID 34199813]
RPS27A+UBE2B complex activates TRIM23 [SIGNOR; PMID 34199813]
RPS27A+UBE2C complex activates TRIM23 [SIGNOR; PMID 34199813]
RPS27A+UBE2D1 complex activates TRIM23 [SIGNOR; PMID 34199813]
RPS27A+UBE2D2 complex activates TRIM23 [SIGNOR; PMID 34199813]
RPS27A+UBE2D3 complex activates TRIM23 [SIGNOR; PMID 34199813]
RPS27A+UBE2D4 complex activates TRIM23 [SIGNOR; PMID 34199813]
RPS27A+UBE2E1 complex activates TRIM23 [SIGNOR; PMID 34199813]
RPS27A+UBE2E2 complex activates TRIM23 [SIGNOR; PMID 34199813]
RPS27A+UBE2E3 complex activates TRIM23 [SIGNOR; PMID 34199813]
RPS27A+UBE2G1 complex activates TRIM23 [SIGNOR; PMID 34199813]
RPS27A+UBE2G2 complex activates TRIM23 [SIGNOR; PMID 34199813]
RPS27A+UBE2H complex activates TRIM23 [SIGNOR; PMID 34199813]
RPS27A+UBE2I complex activates TRIM23 [SIGNOR; PMID 34199813]
RPS27A+UBE2J1 complex activates TRIM23 [SIGNOR; PMID 34199813]
RPS27A+UBE2J2 complex activates TRIM23 [SIGNOR; PMID 34199813]
RPS27A+UBE2K complex activates TRIM23 [SIGNOR; PMID 34199813]
RPS27A+UBE2L3 complex activates TRIM23 [SIGNOR; PMID 34199813]
RPS27A+UBE2L5 complex activates TRIM23 [SIGNOR; PMID 34199813]
RPS27A+UBE2L6 complex activates TRIM23 [SIGNOR; PMID 34199813]
RPS27A+UBE2M complex activates TRIM23 [SIGNOR; PMID 34199813]
RPS27A+UBE2N complex activates TRIM23 [SIGNOR; PMID 34199813]
RPS27A+UBE2NL complex activates TRIM23 [SIGNOR; PMID 34199813]
RPS27A+UBE2Q1 complex activates TRIM23 [SIGNOR; PMID 34199813]
RPS27A+UBE2Q2 complex activates TRIM23 [SIGNOR; PMID 34199813]
RPS27A+UBE2R2 complex activates TRIM23 [SIGNOR; PMID 34199813]
RPS27A+UBE2S complex activates TRIM23 [SIGNOR; PMID 34199813]
RPS27A+UBE2T complex activates TRIM23 [SIGNOR; PMID 34199813]
RPS27A+UBE2U complex activates TRIM23 [SIGNOR; PMID 34199813]
RPS27A+UBE2V1 complex activates TRIM23 [SIGNOR; PMID 34199813]
RPS27A+UBE2V2 complex activates TRIM23 [SIGNOR; PMID 34199813]
RPS27A+UBE2W complex activates TRIM23 [SIGNOR; PMID 34199813]
RPS27A+UBE2Z complex activates TRIM23 [SIGNOR; PMID 34199813]
UBA52+UBE2A complex activates TRIM23 [SIGNOR; PMID 34199813]
UBA52+UBE2B complex activates TRIM23 [SIGNOR; PMID 34199813]
UBA52+UBE2C complex activates TRIM23 [SIGNOR; PMID 34199813]
UBA52+UBE2D1 complex activates TRIM23 [SIGNOR; PMID 34199813]
UBA52+UBE2D2 complex activates TRIM23 [SIGNOR; PMID 34199813]
UBA52+UBE2D3 complex activates TRIM23 [SIGNOR; PMID 34199813]
UBA52+UBE2D4 complex activates TRIM23 [SIGNOR; PMID 34199813]
UBA52+UBE2E1 complex activates TRIM23 [SIGNOR; PMID 34199813]
UBA52+UBE2E2 complex activates TRIM23 [SIGNOR; PMID 34199813]
UBA52+UBE2E3 complex activates TRIM23 [SIGNOR; PMID 34199813]
UBA52+UBE2G1 complex activates TRIM23 [SIGNOR; PMID 34199813]
UBA52+UBE2G2 complex activates TRIM23 [SIGNOR; PMID 34199813]
UBA52+UBE2H complex activates TRIM23 [SIGNOR; PMID 34199813]
UBA52+UBE2I complex activates TRIM23 [SIGNOR; PMID 34199813]
UBA52+UBE2J1 complex activates TRIM23 [SIGNOR; PMID 34199813]
UBA52+UBE2J2 complex activates TRIM23 [SIGNOR; PMID 34199813]
UBA52+UBE2K complex activates TRIM23 [SIGNOR; PMID 34199813]
UBA52+UBE2L3 complex activates TRIM23 [SIGNOR; PMID 34199813]
UBA52+UBE2L5 complex activates TRIM23 [SIGNOR; PMID 34199813]
UBA52+UBE2L6 complex activates TRIM23 [SIGNOR; PMID 34199813]
UBA52+UBE2M complex activates TRIM23 [SIGNOR; PMID 34199813]
UBA52+UBE2N complex activates TRIM23 [SIGNOR; PMID 34199813]
UBA52+UBE2NL complex activates TRIM23 [SIGNOR; PMID 34199813]
UBA52+UBE2Q1 complex activates TRIM23 [SIGNOR; PMID 34199813]
UBA52+UBE2Q2 complex activates TRIM23 [SIGNOR; PMID 34199813]
UBA52+UBE2R2 complex activates TRIM23 [SIGNOR; PMID 34199813]
UBA52+UBE2S complex activates TRIM23 [SIGNOR; PMID 34199813]
UBA52+UBE2T complex activates TRIM23 [SIGNOR; PMID 34199813]
UBA52+UBE2U complex activates TRIM23 [SIGNOR; PMID 34199813]
UBA52+UBE2V1 complex activates TRIM23 [SIGNOR; PMID 34199813]
UBA52+UBE2V2 complex activates TRIM23 [SIGNOR; PMID 34199813]
UBA52+UBE2W complex activates TRIM23 [SIGNOR; PMID 34199813]
UBA52+UBE2Z complex activates TRIM23 [SIGNOR; PMID 34199813]
UBB+UBE2A complex activates TRIM23 [SIGNOR; PMID 34199813]
UBB+UBE2B complex activates TRIM23 [SIGNOR; PMID 34199813]
UBB+UBE2C complex activates TRIM23 [SIGNOR; PMID 34199813]
UBB+UBE2D1 complex activates TRIM23 [SIGNOR; PMID 34199813]
UBB+UBE2D2 complex activates TRIM23 [SIGNOR; PMID 34199813]
UBB+UBE2D3 complex activates TRIM23 [SIGNOR; PMID 34199813]
UBB+UBE2D4 complex activates TRIM23 [SIGNOR; PMID 34199813]
UBB+UBE2E1 complex activates TRIM23 [SIGNOR; PMID 34199813]
UBB+UBE2E2 complex activates TRIM23 [SIGNOR; PMID 34199813]
UBB+UBE2E3 complex activates TRIM23 [SIGNOR; PMID 34199813]
UBB+UBE2G1 complex activates TRIM23 [SIGNOR; PMID 34199813]
UBB+UBE2G2 complex activates TRIM23 [SIGNOR; PMID 34199813]
UBB+UBE2H complex activates TRIM23 [SIGNOR; PMID 34199813]
UBB+UBE2I complex activates TRIM23 [SIGNOR; PMID 34199813]
UBB+UBE2J1 complex activates TRIM23 [SIGNOR; PMID 34199813]
UBB+UBE2J2 complex activates TRIM23 [SIGNOR; PMID 34199813]
UBB+UBE2K complex activates TRIM23 [SIGNOR; PMID 34199813]
UBB+UBE2L3 complex activates TRIM23 [SIGNOR; PMID 34199813]
UBB+UBE2L5 complex activates TRIM23 [SIGNOR; PMID 34199813]
UBB+UBE2L6 complex activates TRIM23 [SIGNOR; PMID 34199813]
UBB+UBE2M complex activates TRIM23 [SIGNOR; PMID 34199813]
UBB+UBE2N complex activates TRIM23 [SIGNOR; PMID 34199813]
UBB+UBE2NL complex activates TRIM23 [SIGNOR; PMID 34199813]
UBB+UBE2Q1 complex activates TRIM23 [SIGNOR; PMID 34199813]
UBB+UBE2Q2 complex activates TRIM23 [SIGNOR; PMID 34199813]
UBB+UBE2R2 complex activates TRIM23 [SIGNOR; PMID 34199813]
UBB+UBE2S complex activates TRIM23 [SIGNOR; PMID 34199813]
UBB+UBE2T complex activates TRIM23 [SIGNOR; PMID 34199813]
UBB+UBE2U complex activates TRIM23 [SIGNOR; PMID 34199813]
UBB+UBE2V1 complex activates TRIM23 [SIGNOR; PMID 34199813]
UBB+UBE2V2 complex activates TRIM23 [SIGNOR; PMID 34199813]
UBB+UBE2W complex activates TRIM23 [SIGNOR; PMID 34199813]
UBB+UBE2Z complex activates TRIM23 [SIGNOR; PMID 34199813]
UBC+UBE2A complex activates TRIM23 [SIGNOR; PMID 34199813]
UBC+UBE2B complex activates TRIM23 [SIGNOR; PMID 34199813]
UBC+UBE2C complex activates TRIM23 [SIGNOR; PMID 34199813]
UBC+UBE2D1 complex activates TRIM23 [SIGNOR; PMID 34199813]
UBC+UBE2D2 complex activates TRIM23 [SIGNOR; PMID 34199813]
UBC+UBE2D3 complex activates TRIM23 [SIGNOR; PMID 34199813]
UBC+UBE2D4 complex activates TRIM23 [SIGNOR; PMID 34199813]
UBC+UBE2E1 complex activates TRIM23 [SIGNOR; PMID 34199813]
UBC+UBE2E2 complex activates TRIM23 [SIGNOR; PMID 34199813]
UBC+UBE2E3 complex activates TRIM23 [SIGNOR; PMID 34199813]
UBC+UBE2G1 complex activates TRIM23 [SIGNOR; PMID 34199813]
UBC+UBE2G2 complex activates TRIM23 [SIGNOR; PMID 34199813]
UBC+UBE2H complex activates TRIM23 [SIGNOR; PMID 34199813]
UBC+UBE2I complex activates TRIM23 [SIGNOR; PMID 34199813]
UBC+UBE2J1 complex activates TRIM23 [SIGNOR; PMID 34199813]
UBC+UBE2J2 complex activates TRIM23 [SIGNOR; PMID 34199813]
UBC+UBE2K complex activates TRIM23 [SIGNOR; PMID 34199813]
UBC+UBE2L3 complex activates TRIM23 [SIGNOR; PMID 34199813]
UBC+UBE2L5 complex activates TRIM23 [SIGNOR; PMID 34199813]
UBC+UBE2L6 complex activates TRIM23 [SIGNOR; PMID 34199813]
UBC+UBE2M complex activates TRIM23 [SIGNOR; PMID 34199813]
UBC+UBE2N complex activates TRIM23 [SIGNOR; PMID 34199813]
UBC+UBE2NL complex activates TRIM23 [SIGNOR; PMID 34199813]
UBC+UBE2Q1 complex activates TRIM23 [SIGNOR; PMID 34199813]
UBC+UBE2Q2 complex activates TRIM23 [SIGNOR; PMID 34199813]
UBC+UBE2R2 complex activates TRIM23 [SIGNOR; PMID 34199813]
UBC+UBE2S complex activates TRIM23 [SIGNOR; PMID 34199813]
UBC+UBE2T complex activates TRIM23 [SIGNOR; PMID 34199813]
UBC+UBE2U complex activates TRIM23 [SIGNOR; PMID 34199813]
UBC+UBE2V1 complex activates TRIM23 [SIGNOR; PMID 34199813]
UBC+UBE2V2 complex activates TRIM23 [SIGNOR; PMID 34199813]
UBC+UBE2W complex activates TRIM23 [SIGNOR; PMID 34199813]
UBC+UBE2Z complex activates TRIM23 [SIGNOR; PMID 34199813]
Binding partners, no direction known: AQP1 [HuRI, InnateDB, IntAct; PMID 25416956, 32296183]; ARHGEF3 [InnateDB, IntAct; PMID 25416956, 29892012, 31515488]; ATPAF2 [HINT, InnateDB, IntAct; PMID 25910212, 25416956, 31515488]; BAG1 [InnateDB, IntAct; PMID 25416956, 19060904]; BRME1 [HPRD, InnateDB, IntAct; PMID 16189514, 25416956]; CARD9 [InnateDB, IntAct; PMID 25416956, 31515488]; CDR2 [HuRI, InnateDB, IntAct; PMID 25416956, 32296183]; COX5B [InnateDB, IntAct; PMID 25416956, 21516116, 31515488]; CYTH1 [HPRD, Lit-BM-17; PMID 10748148]; CYTH2 [HPRD, SPIKE; PMID 10748148, 16189514]; FAM110A [HuRI, InnateDB, IntAct; PMID 25416956, 32296183]; FAM133A [HuRI, InnateDB, IntAct; PMID 25416956, 32296183]; FAM90A1 [HuRI, InnateDB, IntAct; PMID 25416956, 32296183]; FLAD1 [HPRD, HuRI, SPIKE; PMID 16189514, 17145710]; GATA2 [InnateDB, IntAct; PMID 25416956, 31515488]; GEM [HPRD, HuRI, IntAct, SPIKE; PMID 16189514, 19060904, 31515488, 32296183]; GGA2 [HPRD, SPIKE; PMID 16189514]; GPANK1 [HuRI, InnateDB, IntAct; PMID 25416956, 31515488, 32296183]; GPKOW [InnateDB, IntAct; PMID 25416956, 31515488]; HOXB5 [HuRI, InnateDB, IntAct; PMID 25416956, 32296183]; IQUB [HuRI, InnateDB, IntAct; PMID 25416956, 31515488, 32296183]; KLHL42 [HuRI, IntAct; PMID 25416956, 32296183]; KRT6A [HINT, InnateDB, IntAct; PMID 25910212, 25416956]; LGALS8 [HINT, InnateDB, IntAct; PMID 27693506, 25416956, 29892012]; LNX1 [HPRD, IntAct, SPIKE; PMID 16189514, 29892012, 31515488, 16713569]; MORN4 [HuRI, InnateDB, IntAct; PMID 25416956, 32296183]; NEK6 [InnateDB, IntAct; PMID 25416956, 29892012]; PHF1 [InnateDB, IntAct; PMID 25416956, 31515488]; PITX1 [HuRI, IntAct; PMID 24722188, 32296183]; POM121 [HPRD, HuRI, SPIKE; PMID 16189514, 16713569]
Binding partners, no direction known: PSMA1 [InnateDB, IntAct; PMID 25416956, 19060904]; RAMAC [HuRI, InnateDB, IntAct; PMID 25416956, 32296183]; RIBC2 [HPRD, SPIKE; PMID 16189514]; SF1 [HPRD, SPIKE; PMID 16189514]; SMG9 [HuRI, InnateDB, IntAct; PMID 25416956, 32296183]; SNAI1 [HuRI, InnateDB, IntAct; PMID 25416956, 31515488, 32296183]; SORBS3 [HuRI, InnateDB, IntAct; PMID 25416956, 32296183]; TBC1D22B [HuRI, InnateDB, IntAct; PMID 25416956, 29892012, 31515488, 32296183]; TNFAIP3 [HuRI, InnateDB, IntAct; PMID 25416956, 32296183]; TRIM23 [BioGRID, HINT, HPRD, HuRI, IntAct, Lit-BM-17; PMID 8700863, 9446556, 11331580, 15684077, 17118964, 28681414, 16189514, 22493164, 25416956, 32296183]; TRIM27 [HINT, HPRD, Lit-BM-17; PMID 11331580, 22493164]; TRIM29 [HINT, HPRD, InnateDB, IntAct; PMID 11331580, 25416956, 31515488]; TROAP [InnateDB, IntAct; PMID 25416956, 19060904]; UBE2D1 [HINT, InnateDB; PMID 15684077, 16413270, 20724660]; UBE2D2 [HINT, InnateDB; PMID 15684077, 16413270, 28681414, 20724660]; UBE2D3 [HINT, InnateDB; PMID 15684077, 16413270, 28681414, 33957127, 20724660]; UBQLN1 [HuRI, IntAct; PMID 32296183, 32814053]; ZC2HC1C [HuRI, InnateDB; PMID 25416956]; ZNF250 [HPRD, HuRI, SPIKE; PMID 16189514]; ZNF564 [HuRI, IntAct; PMID 25416956, 32296183]; ZNF581 [HPRD, HuRI, InnateDB, IntAct, SPIKE; PMID 16189514, 25416956, 31515488, 32296183]

Intercellular roles and location: intracellular